# GntR regulon

Organism: Xanthobacter autotrophicus Py2
Source: RegPrecise 3
Regulator type: Transcription factor
Regulation mode: repressor
Size: 3 genes in 3 operons
Method: comparative genomics reconstruction; positions are relative to the first gene's start codon

Regulated operons:
Operon gntK
  Sites: ATAAGATAACGCTATCTTGA at -204 (score 5.8); GAAAGACAGCGCTATCTCAG at -61 (score 6.3)
  gntK (Xaut_1235): Thermoresistant gluconokinase (EC 2.7.1.12)
Operon gntT
  Site: GCGAGATAGCGCTATCTCAC at -124 (score 6.6)
  gntT (Xaut_1234): High-affinity H+/gluconate symporter
Operon gntR
  Site: CTGAGATAGCGCTGTCTTTC at -161 (score 6.3)
  gntR (Xaut_1236): Gluconate utilization transcriptional regulator GntR, LacI family

Biological process: Gluconate utilization
Effector: Gluconate
Regulator family: LacI
Regulator locus tag: Xaut_1236
Regulog: GntR - Rhizobiales
